CLU1 (SGD:S000004614)
GO-CAM causal activity model. Organism: Saccharomyces cerevisiae S288C.

Annotated activities:
- CLU1 has RNA binding [PMID 7798228]
- CLU1 has mRNA binding [PMID 23222640]
- CLU1 acts in regulation of cytoplasmic translation [PMID 40623095]
Other statements:
- CLU1 (active in cytoplasmic ribonucleoprotein granule) [PMID 40623095]
- CLU1 (located in cytoplasm) [PMID 11914276]
- CLU1 (located in cytoplasmic stress granule) [PMID 26777405]